# RIF1 (replication timing regulatory factor 1)

Organism: Homo sapiens
Source: CollecTRI2
Regulator class: candidate transcription cofactor
Content: signed links from curated resources and from text mining of abstracts (ExTRI2); counts in brackets are statements of an increase or a decrease

Activated targets (1):
- TERT (telomerase reverse transcriptase): ExTRI2; PMID 30075819

Repressed targets (11):
- PPA1 (inorganic pyrophosphatase 1): ExTRI2; PMID 36719798
- ORC1 (origin recognition complex subunit 1): ExTRI2 (1 up, 1 down); PMID 28077461
- HMGN3 (high mobility group nucleosomal binding domain 3): ExTRI2; PMID 35354046
- MCM4 (minichromosome maintenance complex component 4): ExTRI2; PMID 28077461
- TP53BP1 (tumor protein p53 binding protein 1): ExTRI2; PMID 35216668, 23475880
- DAB2IP (DAB2 interacting protein): ExTRI2; PMID 31619063
- CDKN1A (cyclin dependent kinase inhibitor 1A): ExTRI2; PMID 29291010
- ZSCAN4 (zinc finger and SCAN domain containing 4): ExTRI2, GOA (0 up, 3 down); PMID 24735877
- PIK3CA (phosphatidylinositol-4,5-bisphosphate 3-kinase catalytic subunit alpha): ExTRI2 (0 up, 2 down); PMID 28077461
- KLF18 (KLF transcription factor 18): ExTRI2; PMID 35915272
- RAD51 (RAD51 recombinase): ExTRI2; PMID 32434870

Targets with no sign in the literature, given a negative sign by the database's default rules (4):
- MAD2L2 (mitotic arrest deficient 2 like 2): ExTRI2; PMID 32499490, 36075897, 29203878
- MYC (MYC proto-oncogene, bHLH transcription factor): ExTRI2; PMID 30443189
- NPY4R (neuropeptide Y receptor Y4): ExTRI2; PMID 34260925
- PRDM1 (PR/SET domain 1): ExTRI2; PMID 26786103
